Relations of Homo sapiens FNDC3A in Comparative Toxicogenomics Database, through Pathway Commons
Gene-to-gene relations here were derived automatically, often by joining two papers through a shared chemical. They need not mean that one gene acts on the other.

FNDC3A has its expression controlled by NOG [PMID 27188386].
FNDC3A is affected by (-)-epigallocatechin 3-gallate [PMID 22079256]; Aflatoxin B2 alpha [PMID 30157460]; CGP 52608 [PMID 28238834]; FR900359 [PMID 37730182]; Resveratrol [PMID 23557933]; aflatoxin B1 [PMID 27153756]; all-trans-retinoic acid [PMID 33167477]; aristolochic acid A [PMID 33212167]; benzo[a]pyrene [PMID 27901495]; benzo[a]pyrene diol epoxide I [PMID 19150397]; bisphenol A [PMID 25047013, 30816183, 31601247, 34947998]; caffeine [PMID 35688186]; cyclosporin A [PMID 19770486, 20106945, 25562108, 27989131]; dorsomorphin [PMID 27188386]; doxorubicin [PMID 29803840]; entinostat [PMID 27188386]; folic acid [PMID 21867686]; fulvestrant [PMID 31601247]; hydrogen peroxide [PMID 20044591]; ivermectin [PMID 32959892]; menadione [PMID 20044591]; paracetamol [PMID 21420995]; perfluorooctane-1-sulfonic acid [PMID 27153767]; potassium chromate [PMID 22079256]; progesterone [PMID 18037150].
FNDC3A is affected by ribonucleotide; silicon dioxide [PMID 25895662]; sodium arsenite [PMID 28595984, 33939924, 34032870]; testosterone [PMID 33359661]; trichostatin A [PMID 24935251, 26272509, 27188386]; valproic acid [PMID 23179753, 24383497, 24935251, 25979313, 26272509, 27188386 and 2 more].
FNDC3A is in a complex with CAPRIN1; RORA.